Disease: Odontochondrodysplasia
KEGG disease H02349
Also called: Goldblatt syndrome
Category: Congenital malformation

Odontochondrodysplasia (ODCD), also known as Goldblatt syndrome, is a genetic disorder of skeletal and dental development. Clinical findings are short stature, narrow chest, mesomelic limb shortening, brachydactyly, joint laxity, and dental anomalies. It has been shown that ODCD is caused by mutations in TRIP11 that encodes golgi-associated microtubule-binding protein (GMAP210). TRIP11 is essential for normal skeletal development and endochondral ossification.

[Genes]
* (ODCD1) TRIP11 (thyroid hormone receptor interactor 11)
* (ODCD2) MIA3 (MIA SH3 domain ER export factor 3)

[Subgroups]
* Odontochondrodysplasia 2 with hearing loss and diabetes (ODCD2)

[Classification]
* Human diseases in ICD-11 classification > 20 Developmental anomalies > Multiple developmental anomalies or syndromes > LD24  Syndromes with skeletal anomalies as a major feature

[Cross-references]
* ICD-11: LD24.Y
* MeSH: C535792
* OMIM: 184260 619269

[References]
* Unger S et al. Clinical and radiographic delineation of odontochondrodysplasia. Am J Med Genet A 146A:770-8 (2008) doi:10.1002/ajmg.a.32214
* Wehrle A et al. Hypomorphic mutations of TRIP11 cause odontochondrodysplasia. JCI Insight 4:124701 (2019) PMID:30728324 [ODCD1]
* Lekszas C et al. Biallelic TANGO1 mutations cause a novel syndromal disease due to hampered cellular collagen secretion. Elife 9:e51319 (2020) PMID:32101163 [ODCD2]
